icosapentaenoate biosynthesis I (lower eukaryotes)

Organisms with evidence: Ceratodon purpureus, Physcomitrium patens, Mortierella alpina, Homo sapiens, Rebecca salina
Source: MetaCyc

Identifier: PWY-6958
Synonyms: eicosapentaenoate biosynthesis I (lower eukaryotes)
Pathway class: Icosapentaenoate Biosynthesis
Linked pathways: α-linolenate -> alpha-linolenate biosynthesis I (plants and red algae); a [glycerolipid]-linoleate -> linoleate biosynthesis I (plants)
Expected taxonomic range: Chlorophyta; Bryophyta
Expected taxonomic range: Chlorophyta; Bryophyta

Steps:
1. a [glycerolipid]-α-linolenate + oxygen + 2 ferrocytochrome b5 + 2 H+ => a [glycerolipid]-stearidonate + 2 ferricytochrome b5 + 2 H2O (EC 1.14.19.47; RXN-8347)
   enzyme: α-linolenoyl-lipid 6-desaturase [Ceratodon purpureus], encoded by Des6 (Q9LEM9), Acet6 (Q9LEN0)
   enzyme: α-linolenoyl-lipid 6-desaturase [Physcomitrella patens], encoded by DES6 (PHYPADRAFT_164045)
2. a [glycerolipid]-stearidonate + coenzyme A => stearidonoyl-CoA + a glycerolipid (EC 2.3.1.23; RXN-16041)
   no enzyme is linked to this step in the database
3. malonyl-CoA + stearidonoyl-CoA + H+ => (8Z,11Z,14Z,17Z)-3-oxoicosatetraenoyl-CoA + coenzyme A + CO2 (EC 2.3.1.-; RXN-16019)
   enzyme: 3-oxo-dihomo γ-linolenoyl-CoA synthase [Mortierella alpina], encoded by GLELO (A9ZLZ4)
   enzyme: 3-oxo-icosatetraenoyl-CoA synthase [Homo sapiens], encoded by ELOVL5 (PRO0530); located in membrane
   enzyme: 3-oxo-icosatetraenoyl-CoA synthase, gene not recorded (protein C18 Δ6-polyunsaturated fatty acyl-CoA elongase)
   enzyme: 3-oxo-icosatetraenoyl-CoA synthase [Physcomitrella patens], encoded by PSE1; located in endoplasmic reticulum
4. (8Z,11Z,14Z,17Z)-3-oxoicosatetraenoyl-CoA + NAD(P)H + H+ => (3R,8Z,11Z,14Z,17Z)-3-hydroxyicosatetraenoyl-CoA + NAD(P)+ (EC 1.1.1.330; RXN-16020)
   no enzyme is linked to this step in the database
5. (3R,8Z,11Z,14Z,17Z)-3-hydroxyicosatetraenoyl-CoA => (2E,8Z,11Z,14Z,17Z)-icosapentaenoyl-CoA + H2O (EC 4.2.1.134; RXN-16021)
   no enzyme is linked to this step in the database
6. (2E,8Z,11Z,14Z,17Z)-icosapentaenoyl-CoA + a reduced unknown electron carrier => (8Z,11Z,14Z,17Z)-icosatetraenoyl-CoA + an oxidized unknown electron carrier (EC 1.3.1.93; RXN-16022)
   no enzyme is linked to this step in the database
7. (8Z,11Z,14Z,17Z)-icosatetraenoyl-CoA + a glycerolipid => a [glycerolipid]-(8Z,11Z,14Z,17Z)-icosatetraenoate + coenzyme A (EC 2.3.1.23; RXN-16042)
   no enzyme is linked to this step in the database
8. a [glycerolipid]-(8Z,11Z,14Z,17Z)-icosatetraenoate + oxygen + 2 ferrocytochrome b5 + 2 H+ => a [glycerolipid]-(5Z,8Z,11Z,14Z,17Z)-icosapentaenoate + 2 H2O + 2 ferricytochrome b5 (EC 1.14.19.30; RXN-8350)
   enzyme: icosatetraenoyl-lipid 5-desaturase [Rebecca salina], encoded by D5Des (A4KDP0)
   enzyme: eicosatetraenoyl-lipid 5-desaturase, gene not recorded (protein acyl-lipid 5-desaturase)
   enzyme: eicosatetraenoyl-lipid 5-desaturase [Physcomitrella patens], encoded by DES5

Genes (8): Des6, DES6, Acet6, GLELO, ELOVL5, PSE1, D5Des, DES5
